IQGAP1 (Homo sapiens): relations recorded in Comparative Toxicogenomics Database
Gene-to-gene relations here were derived automatically, often by joining two papers through a shared chemical. They need not mean that one gene acts on the other.

IQGAP1 has its expression controlled by FGF2 [PMID 37664457]; NOG [PMID 27188386]; PPARA [PMID 19710929].
IQGAP1 has its state changed by ABCB1 [PMID 15112361, 24397597]; AQP7 [PMID 11972053, 32406909]; AQP9 [PMID 11972053, 19341753, 32406909]; AS3MT [PMID 28537708, 32406909]; CTSL [PMID 23968587, 32406909]; GSTO1 [PMID 16930657, 32406909]; PNP [PMID 12928150, 19248796, 32406909]; SLC22A1 [PMID 24397597, 24947867]; SLCO1A2 [PMID 24397597, 24947867]; SLCO1B1 [PMID 16479312, 24397597, 24947867, 32406909]; SLCO1B3 [PMID 24397597, 24947867]; SLCO2A1 [PMID 24397597, 24947867]; SLCO2B1 [PMID 24397597, 24947867]; SLCO5A1 [PMID 24397597, 24947867].
IQGAP1 is affected by 1-chloro-2,4-dinitrobenzene; 17beta-estradiol [PMID 16514628]; 2,3,7,8-tetrachlorodibenzodioxine [PMID 11007951, 12377990, 19770486, 32109520]; 2-amino-14,16-dimethyloctadecan-3-ol [PMID 32044396]; Bisphenol B [PMID 34186270]; CGP 52608 [PMID 28238834]; FR900359 [PMID 37730182]; PP2 [PMID 33087447]; Vitamin E [PMID 19244175]; afatinib [PMID 33087447]; afimoxifene [PMID 16514628]; aflatoxin B1 [PMID 20106945]; aristolochic acid A [PMID 33212167]; arsenite(3-) [PMID 32406909]; artenimol; benzo[a]pyrene [PMID 22300585, 32234424, 33278487]; benzo[a]pyrene diol epoxide I [PMID 20018196]; bisphenol A [PMID 34186270]; bisphenol F [PMID 34186270]; butanal [PMID 26079696]; copper(II) oxide [PMID 25470785]; coumarin [PMID 35688186]; crizotinib [PMID 33087447]; crocidolite asbestos [PMID 17331233]; cycloheximide [PMID 11007951].
IQGAP1 is affected by cyclosporin A [PMID 20106945, 25562108]; deguelin [PMID 33512557]; dimethylarsinous acid [PMID 23487506]; dorsomorphin [PMID 27188386]; doxorubicin [PMID 29803840]; entinostat [PMID 26272509, 27188386]; folic acid [PMID 21867686, 25629700]; fulvestrant [PMID 16514628]; geldanamycin [PMID 26705709]; gemcitabine [PMID 17039268]; ivermectin [PMID 32959892]; methylmercury chloride [PMID 26272509, 28001369]; panobinostat [PMID 26272509, 27188386]; phenylmercury acetate [PMID 26272509, 27188386]; pirinixic acid [PMID 19710929]; quercetin [PMID 19207037, 21632981, 24397597]; raloxifene hydrochloride [PMID 16514628]; ribonucleotide; rotenone [PMID 33512557]; sarin [PMID 19522546]; sunitinib [PMID 31533062]; temozolomide [PMID 31758290]; thimerosal [PMID 27188386]; trichostatin A [PMID 24935251, 26272509, 27188386]; valproic acid [PMID 23179753, 26272509, 27188386, 28001369, 29154799].
IQGAP1 is affected by vorinostat [PMID 27188386].
IQGAP1 is in a complex with G3BP1; MAPK1; MAPK3; RORA.